Polyamine transporter 1 (TPO1, YLL028W, UniProt Q07824)

Organism: Saccharomyces cerevisiae S288C
Location: Cell membrane; Multi-pass membrane protein.
General function: Involved in transmembrane transport
Specific function: Cell membrane polyamine/proton antiporter, involved in the detoxification of excess polyamines in the cytoplasm. Catalyzes polyamine uptake at alkaline pH and excretion at acidic pH. Recognizes spermidine, spermine and putrescine, the polyamine analogs methylglyoxal bis(guanylhydrazone) (MGBG) and paraquat, the antimalarial drug quinidine, and cycloheximide. Confers resistance to the non-steroidal anti-inflammatory drug indomethacin

Metabolites:
Putrescine; Spermine; Spermidine; hydron

Gene Ontology:
Component: cell part; membrane part; intrinsic to membrane; integral to membrane
Function: drug transmembrane transporter activity; transporter activity; transmembrane transporter activity
Process: establishment of localization; transport; drug transport; transmembrane transport

References:
PMID 9169871, PMID 9920864, PMID 11171066, PMID 11470516, PMID 11875433, PMID 12524434, PMID 12562762, PMID 14562095, PMID 14562106, PMID 13679573, PMID 15066780, PMID 15637075, PMID 16847258, PMID 17362938, PMID 17330950, PMID 18407956